Mir130a (MGI:MGI:2676816)
Organism: Mus musculus
Type: Gene Ontology causal activity model

Annotated activities:
- Mir130a acts causally upstream of or within long-term synaptic potentiation [PMID 25858512]
- Mir130a acts causally upstream of or within regulation of SMAD protein signal transduction [PMID 23390484]
- Mir130a acts causally upstream of or within ossification [PMID 25751060]
- Mir130a acts causally upstream of or within cellular response to glucose stimulus [PMID 20417623]
- Mir130a acts causally upstream of or within hematopoietic stem cell differentiation (occurs in bone marrow) [PMID 20660734]
- Mir130a acts causally upstream of or within regulation of insulin secretion involved in cellular response to glucose stimulus [PMID 20417623]
- Mir130a acts causally upstream of or within cellular response to amino acid stimulus (occurs in liver) [PMID 20548288]
- Mir130a acts causally upstream of or within sensory perception of sound [PMID 23646144]